A KEGG reference pathway (all organisms)

[Interactions and regulation]
  LAMA1_2 binds DAG1.
  DAG1 binds DAG1.
  DAG1 binds DMD.
  DMD binds ACTB_G1.
  ITGB1 group (ITGB1, ITGB3, ITGB4, ITGB5, ITGB6, ITGB7, ITGB8) binds ACTB_G1.
  SSPN binds the complex of SGCD + SGCG/SGCZ + SGCB + SGCA/SGCE.
  DTNA binds the complex of SNTA/SNTB + NOS1 + DMD.
  CAV3 binds NOS1.
  TNNC1 binds TNNI3 and TNNT2.
  TNNT2 binds TNNI3 and TPM1 group (TPM1, TPM2, TPM3, TPM4).
  TNNI3 binds ACTC1.
  ACTC1 binds TPM1 group and MYH6_7.
  MYH6_7 binds MYL3 and MYL2.
  MYBPC3 binds MYH6_7.

[Orthologs on the map]
  peptidyl-dipeptidase A (ACE, CD143, K01283) [EC 3.4.15.1]: human ACE
  tumor necrosis factor superfamily, member 2 (TNF, TNFA, K03156): human TNF
  voltage-dependent calcium channel L type alpha-1C (CACNA1C, CAV1.2, K04850): human CACNA1C
  voltage-dependent calcium channel L type alpha-1D (CACNA1D, CAV1.3, K04851): human CACNA1D
  voltage-dependent calcium channel L type alpha-1F (CACNA1F, CAV1.4, K04853): human CACNA1F
  voltage-dependent calcium channel L type alpha-1S (CACNA1S, CAV1.1, K04857): human CACNA1S
  voltage-dependent calcium channel alpha-2/delta-1 (CACNA2D1, K04858): human CACNA2D1
  voltage-dependent calcium channel alpha-2/delta-2 (CACNA2D2, K04859): human CACNA2D2
  voltage-dependent calcium channel alpha-2/delta-3 (CACNA2D3, K04860): human CACNA2D3
  voltage-dependent calcium channel alpha-2/delta-4 (CACNA2D4, K04861): human CACNA2D4
  voltage-dependent calcium channel beta-1 (CACNB1, K04862): human CACNB1
  voltage-dependent calcium channel beta-2 (CACNB2, K04863): human CACNB2
  voltage-dependent calcium channel beta-3 (CACNB3, K04864): human CACNB3
  voltage-dependent calcium channel beta-4 (CACNB4, K04865): human CACNB4
  voltage-dependent calcium channel gamma-1 (CACNG1, K04866): human CACNG1
  voltage-dependent calcium channel gamma-2 (CACNG2, K04867): human CACNG2
  voltage-dependent calcium channel gamma-3 (CACNG3, K04868): human CACNG3
  voltage-dependent calcium channel gamma-4 (CACNG4, K04869): human CACNG4
  voltage-dependent calcium channel gamma-5 (CACNG5, K04870): human CACNG5
  voltage-dependent calcium channel gamma-6 (CACNG6, K04871): human CACNG6
  voltage-dependent calcium channel gamma-7 (CACNG7, K04872): human CACNG7
  voltage-dependent calcium channel gamma-8 (CACNG8, K04873): human CACNG8
  ryanodine receptor 2 (RYR2, K04962): human RYR2
  interleukin 6 (IL6, K05405): human IL6
  insulin-like growth factor 1 (IGF1, K05459): human IGF1
  laminin, alpha 1/2 (LAMA1_2, K05637): human LAMA1, LAMA2
  actin beta/gamma 1 (ACTB_G1, K05692): human ACTB, ACTG1
  integrin beta 1 (ITGB1, CD29, K05719): human ITGB1
  solute carrier family 8 (sodium/calcium exchanger) (SLC8A, NCX, K05849): human SLC8A2, SLC8A1, SLC8A3
  P-type Ca2+ transporter type 2A (ATP2A, K05853) [EC 7.2.2.10]: human ATP2A1, ATP2A2, ATP2A3
  troponin C, slow skeletal and cardiac muscles (TNNC1, K05865): human TNNC1
  dystroglycan 1 (DAG1, K06265): human DAG1
  integrin alpha 2B (ITGA2B, CD41, K06476): human ITGA2B
  integrin alpha 1 (ITGA1, CD49a, K06480): human ITGA1
  integrin alpha 2 (ITGA2, CD49b, K06481): human ITGA2
  integrin alpha 3 (ITGA3, CD49c, K06482): human ITGA3
  integrin alpha 4 (ITGA4, CD49d, K06483): human ITGA4
  integrin alpha 5 (ITGA5, CD49e, K06484): human ITGA5
  integrin alpha 6 (ITGA6, CD49f, K06485): human ITGA6
  integrin alpha V (ITGAV, CD51, K06487): human ITGAV
  integrin beta 3 (ITGB3, CD61, K06493): human ITGB3
  integrin beta 4 (ITGB4, CD104, K06525): human ITGB4
  integrin alpha 7 (ITGA7, K06583): human ITGA7
  integrin alpha 8 (ITGA8, K06584): human ITGA8
  integrin alpha 9 (ITGA9, K06585): human ITGA9
  integrin alpha 10 (ITGA10, K06586): human 101060422, ITGA10
  integrin alpha 11 (ITGA11, K06587): human ITGA11
  integrin beta 5 (ITGB5, K06588): human ITGB5
  integrin beta 6 (ITGB6, K06589): human ITGB6
  integrin beta 7 (ITGB7, K06590): human ITGB7
  integrin beta 8 (ITGB8, K06591): human ITGB8
  5'-AMP-activated protein kinase, catalytic alpha subunit (PRKAA, AMPK, K07198) [EC 2.7.11.31]: human PRKAA1, PRKAA2
  5'-AMP-activated protein kinase, regulatory beta subunit (PRKAB, K07199): human PRKAB1, PRKAB2
  5'-AMP-activated protein kinase, regulatory gamma subunit (PRKAG, K07200): human PRKAG2, PRKAG3, PRKAG1; budding yeast SNF4
  desmin (DES, K07610): human DES
  tropomyosin 3 (TPM3, K09290): human TPM3
  angiotensinogen (AGT, SERPINA8, K09821): human AGT
  myosin regulatory light chain 2 (MYL2, K10351): human MYL2
  dystrophin (DMD, K10366): human DMD
  tropomyosin 1 (TPM1, K10373): human TPM1
  tropomyosin 2 (TPM2, K10374): human TPM2
  tropomyosin 4 (TPM4, K10375): human TPM4
  troponin I, cardiac muscle (TNNI3, K12044): human TNNI3
  troponin T, cardiac muscle (TNNT2, K12045): human TNNT2
  actin, alpha cardiac muscle (ACTC1, K12314): human ACTC1
  delta-sarcoglycan (SGCD, K12563): human SGCD
  gamma-sarcoglycan (SGCG, K12564): human SGCG
  alpha-sarcoglycan (SGCA, K12565): human SGCA
  beta-sarcoglycan (SGCB, K12566): human SGCB
  titin (TTN, K12567) [EC 2.7.11.1]: human TTN
  myosin-binding protein C, cardiac-type (MYBPC3, K12568): human MYBPC3
  emerin (EMD, K12569): human EMD
  lamin A/C (LMNA, K12641): human LMNA
  myosin light chain 3 (MYL3, K12749): human MYL3
  caveolin 3 (CAV3, K12959): human CAV3
  nitric-oxide synthase, brain (NOS1, K13240) [EC 1.14.13.39]: human NOS1
  transforming growth factor beta-1 (TGFB1, K13375): human TGFB1
  transforming growth factor beta-2 (TGFB2, K13376): human TGFB2
  transforming growth factor beta-3 (TGFB3, K13377): human TGFB3
  endothelin-1 (EDN1, K16366): human EDN1
  myosin heavy chain 6/7 (MYH6_7, K17751): human MYH6, MYH7
  sarcospan (SSPN, K22194): human SSPN
  alpha-syntrophin (SNTA, K24063): human SNTA1
  beta-syntrophin (SNTB, K24064): human SNTB1, SNTB2
  dystrobrevin alpha (DTNA, K26998): human DTNA
  epsilon-sarcoglycan (SGCE, K27061): human SGCE
  zeta-sarcoglycan (SGCZ, K27062): human SGCZ

[Compounds]
  ATP (C00002)
  Calcium cation (C00076)
  Sodium cation (C01330)

Name of this pathway: Hypertrophic cardiomyopathy
KEGG reference pathway map05410
Class: Human Diseases > Cardiovascular disease

Hypertrophic cardiomyopathy (HCM) is a primary myocardial disorder with an autosomal dominant pattern of inheritance that is characterized by hypertrophy of the left ventricles with histological features of myocyte hypertrophy, myfibrillar disarray, and interstitial fibrosis. HCM is one of the most common inherited cardiac disorders, with a prevalence in young adults of 1 in 500. Hundreds of mutations in the genes that encode protein constituents of the sarcomere have been identified in HCM. These mutations increase the Ca2+ sensitivity of cardiac myofilaments. Increased myofilament Ca2+ sensitivity is expected to increase the ATP utilization by actomyosin at submaximal Ca2+ concentrations, which might cause an imbalance in energy supply and demand in the heart under severe stress. The inefficient use of ATP suggests that an inability to maintain normal ATP levels could be the central abnormality. This theory might be supported by the discovery of the role of a mutant PRKAG2 gene in HCM, which in active form acts as a central sensing mechanism protecting cells from depletion of ATP supplies. The increase in the myfilament Ca2+ sensitivity well account for the diastolic dysfunction of model animals as well as human patients of HCM. It has been widely proposed that left ventricular hypertrophy is not a primary manifestation but develops as compensatory response to sarcomere dysfunction.

[Diseases]
  Hypertrophic cardiomyopathy (H00292)

[Related pathways]
  Cardiac muscle contraction (map04260)
  TGF-beta signaling pathway (map04350)
  ECM-receptor interaction (map04512)
  Renin-angiotensin system (map04614)
  JAK-STAT signaling pathway (map04630)

[References]
  Fatkin D and Graham RM. Molecular mechanisms of inherited cardiomyopathies. Physiol Rev 82:945-80 (2002) doi:10.1152/physrev.00012.2002
  Moolman-Smook JC et al. Molecular genetics of cardiomyopathy: changing times, shifting paradigms. Cardiovasc J S Afr 14:145-55 (2003)
  Taylor MR et al. Familial hypertrophic cardiomyopathy: clinical features, molecular genetics and molecular genetic testing. Expert Rev Mol Diagn 4:99-113 (2004) doi:10.1586/14737159.4.1.99
  Marian AJ. Pathogenesis of diverse clinical and pathological phenotypes in hypertrophic cardiomyopathy. Lancet 355:58-60 (2000) doi:10.1016/S0140-6736(99)06187-5
  Blair E et al. Mutations in the gamma(2) subunit of AMP-activated protein kinase cause familial hypertrophic cardiomyopathy: evidence for the central role of energy compromise in disease pathogenesis. Hum Mol Genet 10:1215-20 (2001) doi:10.1093/hmg/10.11.1215
  Franz WM et al. Cardiomyopathies: from genetics to the prospect of treatment. Lancet 358:1627-37 (2001) doi:10.1016/S0140-6736(01)06657-0
  Morimoto S. Sarcomeric proteins and inherited cardiomyopathies. Cardiovasc Res 77:659-66 (2008) doi:10.1093/cvr/cvm084
  Cambronero F et al. Biomarkers of pathophysiology in hypertrophic cardiomyopathy: implications for clinical management and prognosis. Eur Heart J 30:139-51 (2009) doi:10.1093/eurheartj/ehn538
  Towbin JA and Bowles NE. The failing heart. Nature 415:227-33 (2002) doi:10.1038/415227a
  Sorajja P et al. The molecular genetics of hypertrophic cardiomyopathy: prognostic implications. Europace 2:4-14 (2000) doi:10.1053/eupc.1999.0067
  Landstrom AP et al. Molecular and functional characterization of novel hypertrophic cardiomyopathy susceptibility mutations in TNNC1-encoded troponin C. J Mol Cell Cardiol 45:281-8 (2008) doi:10.1016/j.yjmcc.2008.05.003
  PubMed ids linked to this entry: 10615904, 11225594, 11371514, 11716909, 11805847, 12270949, 12844200, 14711353, 18056765, 18572189, 19136482
